Curcumin
Gallus gallus, Comparative Toxicogenomics Database, MeSH D003474

Effects on cell and tissue processes:
- Curcumin analog results in decreased positive regulation of vasculogenesis, in Chorioallantoic Membrane (PMID 20554536)
